MNXR164086: reaction in the MetaNetX namespace

Reaction: UDP + H(+) + beta-D-Galf-(1->5)-beta-D-Galf-(1->6)-alpha-D-Man-(1->6)-alpha-Man-[protein] = UDP-alpha-D-galactofuranose + beta-D-Galf-(1->6)-alpha-D-Man-(1->6)-alpha-D-Man-[protein]
Mass and charge balanced.
Compounds:
- UDP (MNXM1102128; chebi:58223), C9H11N2O12P2, charge -3, SMILES O=C1C=CN([C@@H]2O[C@H](COP(=O)([O-])OP(=O)([O-])[O-])[C@@H](O)[C@H]2O)C(=O)N1
- H(+) (MNXM1; mnx:PROTON), H, charge 1, SMILES [H+]
- beta-D-Galf-(1->5)-beta-D-Galf-(1->6)-alpha-D-Man-(1->6)-alpha-Man-[protein] (MNXM743967; metacycM:O-galactofuranose2-Mannose2-Glycans), C27H44NO23*3, charge 0, SMILES [*]N[C@H](C(=O)O[*])C([*])O[C@H]1O[C@H](CO[C@H]2O[C@H](CO[C@@H]3O[C@@H]([C@@H](CO)O[C@@H]4O[C@@H]([C@H](O)CO)[C@H](O)[C@H]4O)[C@H](O)[C@H]3O)[C@@H](O)[C@H](O)[C@@H]2O)[C@@H](O)[C@H](O)[C@@H]1O
- UDP-alpha-D-galactofuranose (MNXM1102185; chebi:66915), C15H22N2O17P2, charge -2, SMILES O=C1C=CN([C@@H]2O[C@H](COP(=O)([O-])OP(=O)([O-])O[C@H]3O[C@@H]([C@H](O)CO)[C@H](O)[C@H]3O)[C@@H](O)[C@H]2O)C(=O)N1
- beta-D-Galf-(1->6)-alpha-D-Man-(1->6)-alpha-D-Man-[protein] (MNXM743966; metacycM:O-galactofuranose-Mannose2-Glycans), C21H34NO18*3, charge 0, SMILES [*]N[C@H](C(=O)O[*])C([*])O[C@H]1O[C@H](CO[C@H]2O[C@H](CO[C@@H]3O[C@@H]([C@H](O)CO)[C@H](O)[C@H]3O)[C@@H](O)[C@H](O)[C@@H]2O)[C@@H](O)[C@H](O)[C@@H]1O
EC numbers: 2.4.1.M27

The same reaction in each source database:
- MetaCyc RXN-18816: UDP-alpha-D-galactofuranose + beta-D-Galf-(1->6)-alpha-D-Man-(1->6)-alpha-D-Man-[protein] => beta-D-Galf-(1->5)-beta-D-Galf-(1->6)-alpha-D-Man-(1->6)-alpha-Man-[protein] + UDP + H+
